Enzyme: (3R)-2'-hydroxyisoflavanone reductase
EC 1.1.1.348
Class: Oxidoreductases > Acting on the CH-OH group of donors > With NAD+ or NADP+ as acceptor
Systematic name: (3R)-2'-hydroxyisoflavanone:NADP+ 4-oxidoreductase
Also called: vestitone reductase; pterocarpin synthase (incorrect); pterocarpan synthase (incorrect)

Reaction
a (4R)-4,2'-dihydroxyisoflavan + NADP+ = a (3R)-2'-hydroxyisoflavanone + NADPH + H+

Reactions in KEGG
(-)-Vestitone + NADPH + H+ <=> 7,2'-Dihydroxy-4'-methoxy-isoflavanol + NADP+ (R07737)
(4R)-4,2'-Dihydroxyisoflavan + NADP+ <=> (3R)-2'-Hydroxyisoflavanone + NADPH + H+ (R11877)

Substrates
(4R)-4,2'-dihydroxyisoflavan; NADP+

Products
(3R)-2'-hydroxyisoflavanone; NADPH; H+

Pathways
Isoflavonoid biosynthesis (map00943)
Metabolic pathways (map01100)
Biosynthesis of secondary metabolites (map01110)

Comment
This plant enzyme participates in the biosynthesis of the pterocarpan phytoalexins medicarpin, maackiain, and several forms of glyceollin. The enzyme has a strict stereo specificity for the 3R-isoflavanones.

Orthologs
vestitone reductase (VR, K13265)

History
EC 1.1.1.348 created 1992 as EC 1.1.1.246, part transferred 2013 to EC 1.1.1.348

References
Bless W and Barz W. Isolation of pterocarpan synthase, the terminal enzyme of pterocarpan phytoalexin biosynthesis in cell-suspension cultures of Cicer arietinum. FEBS Lett 235:47-50 (1988)
Guo L et al. Conversion of vestitone to medicarpin in alfalfa (Medicago sativa L.) is catalyzed by two independent enzymes. Identification, purification, and characterization of vestitone reductase and 7,2'-dihydroxy-4'-methoxyisoflavanol  dehydratase. J Biol Chem 269:22372-8 (1994) PMID:8071365
Guo L et al. The 'pterocarpan synthase' of alfalfa: association and co-induction of vestitone  reductase and 7,2'-dihydroxy-4'-methoxy-isoflavanol (DMI) dehydratase, the two final enzymes in medicarpin biosynthesis. FEBS Lett 356:221-5 (1994) PMID:7805842
Guo L and Paiva NL. Molecular cloning and expression of alfalfa (Medicago sativa L.) vestitone reductase, the penultimate enzyme in medicarpin biosynthesis. Arch Biochem Biophys 320:353-60 (1995) PMID:7625843
Shao H et al. Crystal structure of vestitone reductase from alfalfa (Medicago sativa L.). J Mol Biol 369:265-76 (2007) PMID:17433362
